Source: MetaCyc pathway diagram

Processes:
1. chondroitin sulfate => D-glucopyranuronate + N-acetyl-β-D-galactosamine

The pathway described above is: chondroitin sulfate degradation (metazoa)

Identifier: PWY-6573
